5-(methylsulfanyl)-D-ribose(in) = 5-(methylsulfanyl)-D-ribose(out)
Rhea reaction RHEA:34955

Left side:
- 5-(methylsulfanyl)-D-ribose [S-methyl-5-thio-D-ribofuranose] (inside): CHEBI:78440; formula C6H12O4S, charge 0; SMILES CSC[C@H]1OC(O)[C@H](O)[C@@H]1O
Right side:
- 5-(methylsulfanyl)-D-ribose [S-methyl-5-thio-D-ribofuranose] (outside): CHEBI:78440; formula C6H12O4S, charge 0; SMILES CSC[C@H]1OC(O)[C@H](O)[C@@H]1O
Reaction SMILES (left to right): CSC[C@H]1OC(O)[C@H](O)[C@@H]1O>>CSC[C@H]1OC(O)[C@H](O)[C@@H]1O
Status: approved, transport across a membrane, chemically balanced.
Cross-references: EcoCyc TRANS-RXN0-461; MetaCyc TRANS-RXN0-461

Literature: PMID:16788729
